(13Z)-docosenoyl-CoA + sphinganine = N-(13Z-docosenoyl)-sphinganine + CoA + H(+)
Rhea reaction RHEA:64048

Left side:
- (13Z)-docosenoyl-CoA [erucoyl-CoA(4−)]: CHEBI:74068; formula C43H72N7O17P3S, charge -4; SMILES CCCCCCCC/C=C\CCCCCCCCCCCC(=O)SCCNC(=O)CCNC(=O)[C@H](O)C(C)(C)COP(=O)([O-])OP(=O)([O-])OC[C@H]1O[C@@H](n2cnc3c(N)ncnc32)[C@H](O)[C@@H]1OP(=O)([O-])[O-]
- sphinganine [sphinganine(1+)]: CHEBI:57817; formula C18H40NO2, charge 1; SMILES CCCCCCCCCCCCCCC[C@@H](O)[C@@H]([NH3+])CO
Right side:
- N-(13Z-docosenoyl)-sphinganine: CHEBI:149661; formula C40H79NO3, charge 0; SMILES CCCCCCCC/C=C\CCCCCCCCCCCC(=O)N[C@@H](CO)[C@H](O)CCCCCCCCCCCCCCC
- CoA [coenzyme A(4−)]: CHEBI:57287; formula C21H32N7O16P3S, charge -4; SMILES CC(C)(COP(=O)([O-])OP(=O)([O-])OC[C@H]1O[C@@H](n2cnc3c(N)ncnc32)[C@H](O)[C@@H]1OP(=O)([O-])[O-])[C@@H](O)C(=O)NCCC(=O)NCCS
- H(+) [hydron]: CHEBI:15378; formula H, charge 1; SMILES [H+]
Reaction SMILES (left to right): CCCCCCCC/C=C\CCCCCCCCCCCC(=O)SCCNC(=O)CCNC(=O)[C@H](O)C(C)(C)COP(=O)([O-])OP(=O)([O-])OC[C@H]1O[C@@H](N2C=NC3=C2N=CN=C3N)[C@H](O)[C@@H]1OP(=O)([O-])[O-].CCCCCCCCCCCCCCC[C@@H](O)[C@@H]([NH3+])CO>>CCCCCCCC/C=C\CCCCCCCCCCCC(=O)N[C@@H](CO)[C@H](O)CCCCCCCCCCCCCCC.CC(C)(COP(=O)([O-])OP(=O)([O-])OC[C@H]1O[C@@H](N2C=NC3=C2N=CN=C3N)[C@H](O)[C@@H]1OP(=O)([O-])[O-])[C@@H](O)C(=O)NCCC(=O)NCCS.[H+]
Status: approved, chemically balanced.
Specific form of: sphinganine + a fatty acyl-CoA = an N-acylsphinganine + CoA + H(+) (RHEA:34735)

Literature: PMID:31916624
